Candidate Homo sapiens genes, from OCR of the figure and alias matching: MTOR, RAC1, BCR, CD19, RBL2, PTEN, RXRA, SMAD4, RGMB, IFNG, TNF, THSD4, CUL1, SKP1, DAXX

Caption: KEGG pathway analysis on three up-regulated DEGs. A. The interaction network for PI3K-Akt signaling pathway associated with LAMB1 and ITGA9. B. The interaction network for TGF-β signaling pathway relevant to BAMBI. Analysis p-value < 0.05.
Paper: Potential targets identified in adenoid cystic carcinoma point out new directions for further research. Zhenan Liu, et al. Am J Transl Res. 2021;13(3):1085-1108. PMC8014416, F6
Pathway figure: KEGG pathway analysis on three up-regulated DEGs
